L-histidine biosynthesis in Staphylococcus aureus (strain MRSA252)

Class: Amino-acid biosynthesis

Sub-pathway: L-histidine from 5-phospho-alpha-D-ribose 1-diphosphate
Step 1 of 9: ATP phosphoribosyltransferase, gene hisG (SAR2761), UniProt Q6GDC5, EC 2.4.2.17
  1-(5-phospho-beta-D-ribosyl)-ATP + diphosphate = 5-phospho-alpha-D-ribose 1-diphosphate + ATP [RHEA:18473]
  Location: Cytoplasm
  Evidence for the pathway: by sequence model
Step 1 of 9: ATP phosphoribosyltransferase regulatory subunit, gene hisZ (SAR2762), UniProt Q6GDC4
  Location: Cytoplasm
  Function: Required for the first step of histidine biosynthesis. May allow the feedback regulation of ATP phosphoribosyltransferase activity by histidine.
  Evidence for the pathway: by sequence model
Step 2 of 9: Histidine biosynthesis bifunctional protein HisIE, gene hisI (SAR2754), UniProt Q6GDD2, EC 3.5.4.19, 3.6.1.31
  1-(5-phospho-beta-D-ribosyl)-ATP + H2O = 1-(5-phospho-beta-D-ribosyl)-5'-AMP + diphosphate + H(+) [RHEA:22828]
  1-(5-phospho-beta-D-ribosyl)-5'-AMP + H2O = 1-(5-phospho-beta-D-ribosyl)-5-[(5-phospho-beta-D-ribosylamino)methylideneamino]imidazole-4-carboxamide [RHEA:20049]
  Location: Cytoplasm
Step 3 of 9: Histidine biosynthesis bifunctional protein HisIE, gene hisI (SAR2754), UniProt Q6GDD2, EC 3.5.4.19, 3.6.1.31
  1-(5-phospho-beta-D-ribosyl)-ATP + H2O = 1-(5-phospho-beta-D-ribosyl)-5'-AMP + diphosphate + H(+) [RHEA:22828]
  1-(5-phospho-beta-D-ribosyl)-5'-AMP + H2O = 1-(5-phospho-beta-D-ribosyl)-5-[(5-phospho-beta-D-ribosylamino)methylideneamino]imidazole-4-carboxamide [RHEA:20049]
  Location: Cytoplasm
Step 4 of 9: 1-(5-phosphoribosyl)-5-[(5-phosphoribosylamino)methylideneamino] imidazole-4-carboxamide isomerase, gene hisA (SAR2756), UniProt Q6GDD0, EC 5.3.1.16
  1-(5-phospho-beta-D-ribosyl)-5-[(5-phospho-beta-D-ribosylamino)methylideneamino]imidazole-4-carboxamide = 5-[(5-phospho-1-deoxy-D-ribulos-1-ylimino)methylamino]-1-(5-phospho-beta-D-ribosyl)imidazole-4-carboxamide [RHEA:15469]
  Location: Cytoplasm
  Evidence for the pathway: by sequence model
Step 5 of 9: Imidazole glycerol phosphate synthase subunit HisF, gene hisF (SAR2755), UniProt Q6GDD1, EC 4.3.2.10
  5-[(5-phospho-1-deoxy-D-ribulos-1-ylimino)methylamino]-1-(5-phospho-beta-D-ribosyl)imidazole-4-carboxamide + L-glutamine = D-erythro-1-(imidazol-4-yl)glycerol 3-phosphate + 5-amino-1-(5-phospho-beta-D-ribosyl)imidazole-4-carboxamide + L-glutamate + H(+) [RHEA:24793]
  Location: Cytoplasm
  Evidence for the pathway: by sequence model
Step 5 of 9: Imidazole glycerol phosphate synthase subunit HisH, gene hisH (SAR2757), UniProt Q6GDC9, EC 4.3.2.10, 3.5.1.2
  5-[(5-phospho-1-deoxy-D-ribulos-1-ylimino)methylamino]-1-(5-phospho-beta-D-ribosyl)imidazole-4-carboxamide + L-glutamine = D-erythro-1-(imidazol-4-yl)glycerol 3-phosphate + 5-amino-1-(5-phospho-beta-D-ribosyl)imidazole-4-carboxamide + L-glutamate + H(+) [RHEA:24793]
  L-glutamine + H2O = L-glutamate + NH4(+) [RHEA:15889]
  Location: Cytoplasm
  Evidence for the pathway: by sequence model
Step 6 of 9: Imidazoleglycerol-phosphate dehydratase, gene hisB (SAR2758), UniProt Q6GDC8, EC 4.2.1.19
  D-erythro-1-(imidazol-4-yl)glycerol 3-phosphate = 3-(imidazol-4-yl)-2-oxopropyl phosphate + H2O [RHEA:11040]
  Location: Cytoplasm
  Evidence for the pathway: by sequence model
Step 7 of 9: Histidinol-phosphate aminotransferase, gene hisC (SAR0777), UniProt Q6GIR8, EC 2.6.1.9
  L-histidinol phosphate + 2-oxoglutarate = 3-(imidazol-4-yl)-2-oxopropyl phosphate + L-glutamate [RHEA:23744]
  Cofactors: pyridoxal 5'-phosphate
  Evidence for the pathway: by sequence model
Step 9 of 9: Histidinol dehydrogenase, gene hisD (SAR2760), UniProt Q6GDC6, EC 1.1.1.23
  L-histidinol + 2 NAD(+) + H2O = L-histidine + 2 NADH + 3 H(+) [RHEA:20641]
  Cofactors: Zn(2+)
  Function: Catalyzes the sequential NAD-dependent oxidations of L-histidinol to L-histidinaldehyde and then to L-histidine.
  Evidence for the pathway: by sequence model
